Inducible directed evolution of complex phenotypes in bacteria
Inducible directed evolution of complex phenotypes in bacteria. Ibrahim S Al’Abri, et al. Nucleic Acids Res. 2022 Jun 10;50(10):e58-e58. PMC9177967, F1

Conceptual overview of Inducible Directed Evolution (IDE). The pathway of interest is cloned into a P1 phagemid (PM) and transformed into a diversification strain containing the mutagenesis plasmid (MP) and P1 phage. MP is induced with anhydrotetracycline (+aTc) to create mutations, and then P1 lysis is induced with arabinose (+ara) to produce phage particles containing mutated P1 and PM. Phage lysate is then used to infect a screening strain to select/screen for the desired phenotype. After selection/screening, successful strains can enter another cycle of IDE.

Candidate Homo sapiens genes, from OCR of the figure and alias matching: ATM, ABCC6, FOXC1, PAK3, MPP1, KIF20B
